Cadmium Chloride
Dreissena polymorpha, Comparative Toxicogenomics Database, MeSH D019256

Cadmium Chloride results in increased expression of mRNA:
- COX1 (PMID 16799862)

Interactions in context:
- zinc chloride inhibits the reaction [Cadmium Chloride results in increased expression of COX1 mRNA] (PMID 16799862)

Effects on cell and tissue processes:
- Cadmium Chloride results in increased cellular response to DNA damage stimulus, in Gills (PMID 24681118)
